Donepezil
Electrophorus electricus, Comparative Toxicogenomics Database, MeSH D000077265

Donepezil results in decreased activity of protein:
- ACHE (PMID 22023459)
